Organism: Rattus norvegicus
Source: miRTarBase
Content: experimentally tested microRNA to target interactions; genes are those of the organism named

Repressed targets with strong evidence (1):
- Foxm1 (forkhead box M1): Luciferase reporter assay, Western blotting, qRT-PCR (site GGAGGAAGUGACCACUGACUUGC//GGAGGAAGUGACCACUGACUUGC); PMID 36533591

microRNA: rno-miR-125b-2-3p
